MNXR95964: Aryl-sulfate sulfohydrolase

Reaction: Aryl sulfate (MNXM148086) + H2O (WATER) = phenol (MNXM320) + sulfate (MNXM58)
Not balanced or not checked.
Compounds:
- Aryl sulfate (MNXM148086; biggM:arso4)
- H2O (WATER; mnx:WATER), H2O, charge 0, SMILES [H]O[H]
- phenol (MNXM320; chebi:15882), C6H6O, charge 0, SMILES OC1=CC=CC=C1
- sulfate (MNXM58; chebi:16189), O4S, charge -2, SMILES O=S(=O)([O-])[O-]

The same reaction in each source database:
- BiGG ARSO4SH (Aryl-sulfate sulfohydrolase): 2 H+ + Sulfate + Phenol = H2O H2O + Aryl sulfate
